# Phytanic acid
Organism: Homo sapiens

Receptors in cell-cell communication lists:
- PPARA (Peroxisome proliferator-activated receptor alpha): listed by MEBOCOST; metabolite nuclear receptor; PMID 11923221
- PPARG (Peroxisome proliferator-activated receptor gamma): listed by MEBOCOST; metabolite nuclear receptor; PMID 11923221